Kinetic measurements of one enzymatic reaction
Abies grandis: dimethylallyltranstransferase (EC 2.5.1.1).
  - forward direction; rate law Michaelis-Menten; pH 7, 30 °C; concentration(Dimethylallyl diphosphate) 7e-05 M, concentration(Isopentenyl diphosphate) 0 to 4e-05 M, concentration(Mg2+) 0.01 M, Km(Isopentenyl diphosphate) 1.43e-05 M
  - forward direction; rate law Michaelis-Menten; pH 7, 30 °C; concentration(Isopentenyl diphosphate) 4e-05 M, Km(Dimethylallyl diphosphate) 1.67e-05 M, concentration(Dimethylallyl diphosphate) 0 to 0.0001 M, concentration(Mg2+) 0.01 M
Abies grandis: dimethylallyltranstransferase (EC 2.5.1.1). Source: Partial purification and characterization of the short-chain prenyltransferases, gernayl diphospate synthase and farnesyl diphosphate synthase, from Abies grandis (grand fir) (PMID 11368347).
  - forward direction; cofactor Mg2+; rate law Michaelis-Menten; pH 7, 30 °C; concentration(Mg2+) 0 to 0.01 M, Km(Mg2+) 0.0004556 M, concentration(Isopentenyl diphosphate) 4e-05 M, concentration(Dimethylallyl diphosphate) 0.0001 M
Artemisia tridentata subsp. spiciformis: (2E,6E)-farnesyl diphosphate synthase (EC 2.5.1.10), FDS-1 (Q7XYS9). Source: Enzymes encoded by the farnesyl diphosphate synthase gene family in the Big Sagebrush Artemisia tridentata ssp. spiciformis (PMID 12782626).
  - forward direction; tissue shoot; recombinant; pH 7, 30 °C; kcat 6.617 s^-1, concentration(Isopentenyl diphosphate) 5e-05 M, concentration(unknown compound) 0.0003 to 0.01 mg/ml, concentration(Dimethylallyl diphosphate) 0 to 0.00015 M, Km(Dimethylallyl diphosphate) 7.1e-06 ± 6e-07 M, kcat/Km(Dimethylallyl diphosphate) 9.317e+05 M^-1 s^-1
  - forward direction; tissue shoot; recombinant; pH 7, 30 °C; concentration(Isopentenyl diphosphate) 0 to 5e-05 M, kcat/Km(Isopentenyl diphosphate) 8.088e+05 M^-1 s^-1, kcat 4.417 s^-1, concentration(Dimethylallyl diphosphate) 0.00015 M, Km(Isopentenyl diphosphate) 5.5e-06 ± 1.5e-06 M, concentration(unknown compound) 0.0003 to 0.01 mg/ml
Artemisia tridentata subsp. spiciformis: (2E,6E)-farnesyl diphosphate synthase (EC 2.5.1.10), FDS-2 (Q7XYT0). Source: Enzymes encoded by the farnesyl diphosphate synthase gene family in the Big Sagebrush Artemisia tridentata ssp. spiciformis (PMID 12782626).
  - forward direction; tissue shoot; recombinant; pH 7, 30 °C; kcat 1.883 s^-1, Km(Dimethylallyl diphosphate) 6e-06 ± 2e-07 M, kcat/Km(Dimethylallyl diphosphate) 3.133e+05 M^-1 s^-1, concentration(Isopentenyl diphosphate) 5e-05 M, concentration(unknown compound) 0.0003 to 0.01 mg/ml, concentration(Dimethylallyl diphosphate) 0 to 0.00015 M
  - forward direction; tissue shoot; recombinant; pH 7, 30 °C; Km(Isopentenyl diphosphate) 5.8e-06 ± 2.3e-06 M, concentration(Isopentenyl diphosphate) 0 to 5e-05 M, kcat/Km(Isopentenyl diphosphate) 3.787e+05 M^-1 s^-1, concentration(unknown compound) 0.0003 to 0.01 mg/ml, concentration(Dimethylallyl diphosphate) 0.00015 M, kcat 2.2 s^-1
Escherichia coli: (2E,6E)-farnesyl diphosphate synthase (EC 2.5.1.10), ispA (P22939). Source: Preparation, characterization, and optimization of an in vitro C30 carotenoid pathway (PMID 16269684).
  - forward direction; cofactor Mg2+; rate law Michaelis-Menten; recombinant; pH 7.7, 37 °C; concentration(Mg2+) 0.003 M, concentration(Isopentenyl diphosphate) 1e-05 to 5e-05 M, Km(Isopentenyl diphosphate) 1.3e-06 M, Vmax 2.972e-09 M s^-1, concentration(unknown compound) 0.0184 mg/ml
  - forward direction; cofactor Mg2+; rate law Michaelis-Menten; recombinant; pH 7.7, 37 °C; Vmax/Km(Diphosphate) 0.0001 s^-1, concentration(Dimethylallyl diphosphate) 5e-06 to 3e-05 M, concentration(unknown compound) 0.0184 mg/ml, Vmax 2.972e-09 M s^-1, concentration(Mg2+) 0.003 M, Km(Dimethylallyl diphosphate) 2.93e-05 M
Micrococcus luteus: dimethylallyltranstransferase (EC 2.5.1.1).
  - forward direction; rate law Michaelis-Menten; pH 7.7, 37 °C; concentration(unknown compound) 0.0031 mg/ml, Km(Isopentenyl diphosphate) 8e-06 M, concentration(Dimethylallyl diphosphate) 0.000175 M, concentration(Mg2+) 0.003 M, concentration(Isopentenyl diphosphate) 0 to 5e-05 M
Micrococcus luteus: dimethylallyltranstransferase (EC 2.5.1.1). Source: Geranylgeranyl pyrophosphate synthetase lacking geranyl-transferring activity from Micrococcus luteus (PMID 7275954).
  - forward direction; cofactor Mg2+; rate law Michaelis-Menten; pH 7.7, 37 °C; concentration(Dimethylallyl diphosphate) 0 to 0.000125 M, concentration(Isopentenyl diphosphate) 0.00015 M, concentration(Mg2+) 0.003 M, Km(Dimethylallyl diphosphate) 6.2e-05 M, concentration(unknown compound) 0.0026 mg/ml
Rattus norvegicus: dimethylallyltranstransferase (EC 2.5.1.1), Fdps (P05369). Source: Isoprenoid biosynthesis in rat liver mitochondria. Studies on farnesyl pyrophosphate synthase and trans-prenyltransferase (PMID 8119922).
  - forward direction; tissue liver; pH 6.5, 37 °C; Km(Dimethylallyl diphosphate) 1.2e-06 M, concentration(Dimethylallyl diphosphate) 0 to 2e-05 M, concentration(Isopentenyl diphosphate) 2e-05 M
Thermococcus kodakaraensis: geranylgeranyl diphosphate synthase (EC 2.5.1.29). Source: Temperature-dependent modulation of farnesyl diphosphate/geranylgeranyl diphosphate synthase from hyperthermophilic archaea (PMID 15541397).
  - forward direction; recombinant; pH 8, 70 °C; Km(Dimethylallyl diphosphate) 9.5e-06 ± 1.5e-06 M, concentration(unknown compound) 5e-06 to 1e-05 mg/ml, concentration(Dimethylallyl diphosphate) 0 to 5e-05 M, concentration(Isopentenyl diphosphate) 0.0001 M, kcat 57 ± 3 s^-1
  - forward direction; recombinant; pH 8, 90 °C; concentration(Isopentenyl diphosphate) 0.00015 M, kcat 75 ± 6 s^-1, concentration(unknown compound) 5e-06 to 1e-05 mg/ml, concentration(Dimethylallyl diphosphate) 0 to 5e-05 M, Km(Dimethylallyl diphosphate) 1.3e-05 ± 3e-06 M
  - forward direction; recombinant; pH 8, 70 °C; Km(Isopentenyl diphosphate) 2.3e-05 ± 2e-06 M, concentration(unknown compound) 5e-06 to 1e-05 mg/ml, concentration(Isopentenyl diphosphate) 0 to 5e-05 M, kcat 75 ± 3 s^-1, concentration(Dimethylallyl diphosphate) 5e-05 M
  - forward direction; recombinant; pH 8, 90 °C; kcat 110 ± 8 s^-1, concentration(Dimethylallyl diphosphate) 5e-05 M, Km(Isopentenyl diphosphate) 7.9e-05 ± 1.1e-05 M, concentration(Isopentenyl diphosphate) 0 to 5e-05 M, concentration(unknown compound) 5e-06 to 1e-05 mg/ml
Vitis vinifera: dimethylallyltranstransferase (EC 2.5.1.1).
  - forward direction; rate law Michaelis-Menten; pH 7.2, 30 °C; concentration(Dimethylallyl diphosphate) 0.000175 M, concentration(Mg2+) 0.015 M, Km(Isopentenyl diphosphate) 8.5e-06 M, concentration(Isopentenyl diphosphate) 0 to 3.5e-05 M, concentration(Mn2+) 0.002 M
  - forward direction; rate law Michaelis-Menten; pH 7.2, 30 °C; concentration(Isopentenyl diphosphate) 0.0001 M, Km(Dimethylallyl diphosphate) 5.68e-05 M, concentration(Mg2+) 0.015 M, concentration(Dimethylallyl diphosphate) 0 to 0.0002 M, concentration(Mn2+) 0.002 M

Reaction: Dimethylallyl diphosphate + Isopentenyl diphosphate <-> Diphosphate + Geranyl diphosphate (SABIO-RK)